Kinetic measurements of one enzymatic reaction
Homo sapiens: alcohol dehydrogenase (EC 1.1.1.1), ADH5 (P11766). Source: Hydrophobic anion activation of human liver chi chi alcohol dehydrogenase (PMID 2043614).
  - forward direction; tissue liver; cofactor Zn2+; rate law Michaelis-Menten; pH 10, 25 °C; concentration(NAD+) 0.0025 M, kcat 0.9167 s^-1, Km(5beta-cholane-3alpha,7alpha,12alpha,24-tetrol) 0.0002 M, kcat/Km(5beta-cholane-3alpha,7alpha,12alpha,24-tetrol) 4650 M^-1 s^-1

Reaction: NAD+ + 5beta-cholane-3alpha,7alpha,12alpha,24-tetrol <-> Unknown + NADH + H+ (SABIO-RK)
MetaNetX Reaction: MNXR131488